Csnk1g2 (casein kinase 1, gamma 2)
Mus musculus, PhosphoSitePlus kinase-substrate dataset

Notation: residue and position, then seven residues on each side, with modifiable residues in lower case

Substrates (2):
- Snca (synuclein, alpha): T64 EKtKEQVtNVGGAVV in Synuclein (in vivo, human kinase)
- Csnk1g2 (casein kinase 1, gamma 2): T215 EHKsLTGtARYMSIN in Pkinase (in vivo); S211 IPYREHKsLTGtARY in Pkinase (in vivo)
